Pathway: fatty acid biosynthesis
Organism: Cuphea wrightii (Wright's waxweed)

Class: Lipid metabolism

Member: Beta-ketoacyl-[acyl-carrier-protein] synthase III A, chloroplastic, gene KAS3A, UniProt P49244, EC 2.3.1.180
  malonyl-[ACP] + acetyl-CoA + H(+) = 3-oxobutanoyl-[ACP] + CO2 + CoA [RHEA:12080]
  Location: Plastid, chloroplast
  Function: Catalyzes the condensation reaction of fatty acid synthesis by the addition to an acyl acceptor of two carbons from malonyl-ACP. KAS III catalyzes the first condensation reaction which initiates fatty acid synthesis and may therefore play a role in governing the total rate of fatty acid production. Possesses both acetoacetyl-ACP synthase and acetyl transacylase activities (By similarity).
Member: Beta-ketoacyl-[acyl-carrier-protein] synthase III B, chloroplastic, gene KAS3B, UniProt P49245, EC 2.3.1.180
  malonyl-[ACP] + acetyl-CoA + H(+) = 3-oxobutanoyl-[ACP] + CO2 + CoA [RHEA:12080]
  Location: Plastid, chloroplast
